MNXR204940: reaction in the MetaNetX namespace

Reaction: N-acetyl-D-glucosamine + T antigen (core 1) = Core 2 + H2O
Not balanced or not checked.
Compounds:
- N-acetyl-D-glucosamine (MNXM1105935; chebi:506227), C8H15NO6, charge 0, SMILES CC(=O)N[C@H]1C(O)O[C@H](CO)[C@@H](O)[C@@H]1O
- T antigen (core 1) (MNXM1563875; vmhM:T_antigen), C14H24NO10*, charge 0, SMILES [*][C@H]1O[C@H](CO)[C@H](O)[C@H](O[C@@H]2O[C@H](CO)[C@H](O)[C@H](O)[C@H]2O)[C@H]1NC(C)=O
- Core 2 (MNXM1563934; vmhM:core2), C22H37N2O15*, charge 0, SMILES [*]C1O[C@H](CO[C@@H]2O[C@H](CO)[C@@H](O)[C@H](O)[C@H]2NC(C)=O)[C@H](O)[C@H](O[C@@H]2O[C@H](CO)[C@H](O)[C@H](O)[C@H]2O)[C@H]1NC(C)=O
- H2O (WATER; mnx:WATER), H2O, charge 0, SMILES [H]O[H]

The same reaction in each source database:
- VMH GLCNACASE_OGLYCAN3e: Water + Core 2 => N-acetyl-D-glucosamine + T antigen (core 1)
- VMH GLCNACASE_OGLYCAN3epp: Water + Core 2 => N-acetyl-D-glucosamine + T antigen (core 1)
